EC 4.1.1.15: glutamate decarboxylase (BRENDA) (part 3 of 9)
Reaction: L-glutamate = 4-aminobutanoate + CO2

Obata, K.; Hirono, M.; Kume, N.; Kawaguchi, Y.; Itohara, S.; Yanagawa, Y. GABA and synaptic inhibition of mouse cerebellum lacking glutamate decarboxylase 67 (2008), Biochem. Biophys. Res. Commun., 370, 429-433.
Organisms: Mus musculus
Natural substrates and products: L-glutamate -> 4-aminobutanoate + CO2
Source tissue: brain; cerebellum (Purkinje cells and cerebellar cortex)
Variants: construction of cerebellum-selective GAD67-knockout mice, selective GAD67 deletion in the cerebellum iss achieved using a Cre-loxP strategy. GABA level is reduced to 16-44% in the cerebellum but not in the cerebrum, inhibitory synaptic transmission to Purkinje cells is seriously impaired, however, the morphology of Purkinje cells and the density of synaptic terminals in the cerebellar cortex appears unaffected, phenotype, overview
Names used: GAD67; glutamate decarboxylase 67

Hiraga, K.; Ueno, Y.; Oda, K. Glutamate decarboxylase from Lactobacillus brevis: activation by ammonium sulfate (2008), Biosci. Biotechnol. Biochem., 72, 1299-1306.
Organisms: Levilactobacillus brevis, Levilactobacillus brevis IFO 12005
Protein: gadB (A9ZM78) (gene gadB) [Levilactobacillus brevis, Levilactobacillus brevis IFO 12005]
Natural substrates and products: L-glutamate -> 4-aminobutanoate + CO2 [Levilactobacillus brevis, Levilactobacillus brevis IFO 12005]
Cofactors: pyridoxal 5'-phosphate [Levilactobacillus brevis]
Activators (+): ammonium sulfate (at 1.8 M) [Levilactobacillus brevis]; sodium glutamate is essential for tetramer formation and its activation [Levilactobacillus brevis]
KM: 1 mM for L-glutamate (pH 4.6, 37°C, native enzyme) [Levilactobacillus brevis]; 1.4 mM for L-glutamate (pH 4.6, 37°C, recombinant enzyme) [Levilactobacillus brevis]
Subunits: dimer (2 * 54000, inactive, recombinant His-tagged enzyme, SDS-PAGE) [Levilactobacillus brevis]; sodium glutamate is essential for tetramer formation and its activation [Levilactobacillus brevis]; tetramer (4 * 54000, ammonium sulfate-activated, recombinant His-tagged enzyme, SDS-PAGE) [Levilactobacillus brevis]
Molecular weight: 54000 Da (2 * 54000, inactive, recombinant His-tagged enzyme, SDS-PAGE) [Levilactobacillus brevis]; 54000 Da (4 * 54000, ammonium sulfate-activated, recombinant His-tagged enzyme, SDS-PAGE) [Levilactobacillus brevis]; 110000 Da (recombinant enzyme, pH 7.0, gel filtration) [Levilactobacillus brevis]
pH optimum: 4.2-4.6 (native enzyme) [Levilactobacillus brevis]; 4.5-5 (recombinant His-tagged enzyme) [Levilactobacillus brevis]
Temperature optimum: 30 °C (native enzyme) [Levilactobacillus brevis]
Cloning: gene gadB, DNA and amin acid sequence determination and analysis, expression of the His-tagged enzyme in Escherichia coli strains Rosetta-gami B (DE3) ad JM109 [Levilactobacillus brevis]
Purification: recombinant His-tagged enzyme from Escherichia coli strain Rosetta-gami B (DE3) by nickel affinity chromatography [Levilactobacillus brevis]
Names used: GAD [Levilactobacillus brevis]

Inoue, Y.; Ishii, K.; Miyazaki, M.; Ueno, H. Purification of L-glutamate decarboxylase from monkey brain (2008), Biosci. Biotechnol. Biochem., 72, 2269-2276.
Organisms: Macaca fuscata
Protein: male monkeys
Natural substrates and products: L-glutamate -> 4-aminobutanoate + CO2
Cofactors: pyridoxal 5'-phosphate
Activators (+): L-Gln (activates 18% at 1 mM)
Inhibitors (-): Glutarate (inhibits 42% at 1 mM); L-Asn (inhibits 4% at 1 mM); L-Asp (inhibits 20% at 1 mM); L-Glu (inhibits 25% at 1 mM)
Specific activity: 0.0011 µmol/min/mg (purified native enzyme)
Source tissue: brain
Molecular weight: 66000 Da (gel filtration)
pH optimum: 7-8
Temperature optimum: 37-50 °C
Purification: native enzyme 550fold from brain by ammonium sulfate fractionation, hydrophobic interaction chromatography inpresence of benzamidine, ultrafiltration, anion exchange chromatography, and gel filtration
Names used: GAD; GAD65; L-Glutamate decarboxylase

Komatsuzaki, N.; Nakamura, T.; Kimura, T.; Shima, J. Characterization of glutamate decarboxylase from a high gamma-aminobutyric acid (GABA)-producer, Lactobacillus paracasei (2008), Biosci. Biotechnol. Biochem., 72, 278-285.
Organisms: Lacticaseibacillus paracasei, Lacticaseibacillus paracasei NFRI 7415
Protein: gadB (B1B389) (gene gadB; gene gadB) [Lacticaseibacillus paracasei, Lacticaseibacillus paracasei NFRI 7415]
Natural substrates and products: L-glutamate -> 4-aminobutanoate + CO2 [Lacticaseibacillus paracasei, Lacticaseibacillus paracasei NFRI 7415]
Metals and ions: Ca2+ (activates to 114% activity at 10 mM) [Lacticaseibacillus paracasei]; NH4+ (activates to 132% activity at 10 mM) [Lacticaseibacillus paracasei]
Inhibitors (-): NaCl (61.5% inhibition at 10 mM) [Lacticaseibacillus paracasei]
KM: 5 mM for L-glutamate (pH 5.0, 37°C) [Lacticaseibacillus paracasei]
Specific activity: 16.7 µmol/min/mg (purified recombinant enzyme) [Lacticaseibacillus paracasei]
Subunits: dimer (2 * 57000, SDS-PAGE) [Lacticaseibacillus paracasei]
Molecular weight: 57000 Da (2 * 57000, SDS-PAGE) [Lacticaseibacillus paracasei]; 110000 Da (gel filtration) [Lacticaseibacillus paracasei]
pH optimum: 5 [Lacticaseibacillus paracasei]
pH range: 3.5-6 [Lacticaseibacillus paracasei]
Temperature optimum: 50 °C [Lacticaseibacillus paracasei]
pH stability: 3.5-6 (purified recombinant enzyme, the enzyme is stable within a pH range of pH 4.5 to pH 5.0, but is unstable below pH 4.0 and above pH 5.5) [Lacticaseibacillus paracasei]
Thermal stability: 20-40 °C (purified recombinant enzyme, stable) [Lacticaseibacillus paracasei]
Cloning: gene gadB, DNA and amin acid sequence determination and analysis, expression in Escherichia coli strain DH5alpha [Lacticaseibacillus paracasei]
Purification: recombinant enzyme 27fold from Escherichia coli strain DH5alpha by ammoniumn sulfate fractionation, hydrophobic interaction and anion exchange chromatography [Lacticaseibacillus paracasei]
Names used: GAD [Lacticaseibacillus paracasei]

Kim, H.W.; Kashima, Y.; Ishikawa, K.; Yamano, N. Purification and characterization of the first archaeal glutamate decarboxylase from Pyrococcus horikoshii (2009), Biosci. Biotechnol. Biochem., 73, 224-227.
Organisms: Pyrococcus horikoshii
Protein: gene PH0937
Natural substrates and products: L-glutamate => 4-aminobutanoate + CO2
Substrates and products: the recombinant engineered enzyme shows a broad substrate specificity
Cofactors: pyridoxal 5'-phosphate
Variants: development of a hyperthermostable enzyme for industrial applications, overview
Subunits: monomer (1 * 42000, SDS-PAGE)
Molecular weight: 42000 Da (1 * 42000, SDS-PAGE); 43000 Da (gel filtration)
pH optimum: 8 (recombinant engineered enzyme)
Temperature optimum: 97 °C (above, recombinant engineered enzyme)
Thermal stability: 85 °C (purified recombinant enzyme, stable); 95 °C (purified recombinant enzyme, half-life is 3 h)
Cloning: recombinant expression and sequence comparisons
Purification: recombinant enzyme by ammonium sulfate fractionation, hydrophobic interaction chromatography, and dialysis
Names used: GAD; GAD belongs to a subset of pyridoxal 5'-phosphate-dependent enzymes classified as group 2

Sha, D.; Jin, Y.; Wu, H.; Wei, J.; Lin, C.H.; Lee, Y.H.; Buddhala, C.; Kuchay, S.; Chishti, A.H.; Wu, J.Y. Role of mu-calpain in proteolytic cleavage of brain L-glutamic acid decarboxylase (2008), Brain Res., 1207, 9-18.
Organisms: Homo sapiens, Mus musculus, Rattus norvegicus
Natural substrates and products: L-glutamate -> 4-aminobutanoate + CO2 (GAD is the rate-limiting enzyme in neurotransmitter gamma-aminobutyric acid, GABA, biosynthesis) [Mus musculus, Homo sapiens, Rattus norvegicus]; calpains inhibit the GAD cleavage in vivo, overview [Homo sapiens, Rattus norvegicus]
Substrates and products: L-glutamate -> 4-aminobutanoate + CO2 [Mus musculus, Homo sapiens, Rattus norvegicus]
Inhibitors (-): ionomycin inhibits the expression of the full-length enzyme, but not of the truncated mutant, while mu-calpain and calpastatin inhibit the truncated enzyme, but not the full-length wild-type enzyme in the synaptosome, overview [Homo sapiens, Rattus norvegicus]
Localisation: soluble [Mus musculus, Homo sapiens, Rattus norvegicus]; synaptosome [Mus musculus, Homo sapiens, Rattus norvegicus]
Source tissue: brain [Mus musculus, Homo sapiens, Rattus norvegicus]
Post-translational modification: proteolytic modification (the purified recombinant GAD67 is cleaved by mu-calpain at specific sites in Ca2+-dependent manner. In brain synaptosomal preparation, GAD67 is cleaved to its truncated form by an endogenous protease which is inhibited by specific calpain inhibitors. In mu-calpain knockout mice, the level of tGAD in the brain is greatly reduced compared with the wild type. When mu-calpain gene is silenced by siRNA, the level of tGAD is also markedly reduced compared to the control group. Mu-calpain is activated by neuronal stimulation and Ca2+-influx. Calpastatin inhibits GAD67 processing, calpains inhibit the GAD cleavage in vivo, mutational analysis, overview) [Mus musculus]; proteolytic modification (the purified recombinant GAD67 is cleaved by mu-calpain at specific sites in Ca2+-dependent manner. In brain synaptosomal preparation, GAD67 is cleaved to its truncated form by an endogenous protease which is inhibited by specific calpain inhibitors. In mu-calpain knockout mice, the level of tGAD in the brain is greatly reduced compared with the wild type. When mu-calpain gene is silenced by siRNA, the level of tGAD is also markedly reduced compared to the control group. Mu-calpain is activated by neuronal stimulation and Ca2+-influx. Calpastatin inhibits GAD67 processing, overview) [Homo sapiens, Rattus norvegicus]
Variants: construction of a truncated enzyme version [Homo sapiens, Rattus norvegicus]
Cloning: expression of the full-length and truncated mutant enzymes, expression analysis [Mus musculus, Homo sapiens, Rattus norvegicus]
Names used: GAD [Mus musculus, Homo sapiens, Rattus norvegicus]; GAD65 [Mus musculus, Homo sapiens, Rattus norvegicus]; GAD67 [Mus musculus, Homo sapiens, Rattus norvegicus]; Glutamic acid decarboxylase [Mus musculus, Homo sapiens, Rattus norvegicus]; L-Glutamic acid decarboxylase [Mus musculus, Homo sapiens, Rattus norvegicus]

Saiz, A.; Blanco, Y.; Sabater, L.; Gonzalez, F.; Bataller, L.; Casamitjana, R.; Ramio-Torrenta, L.; Graus, F. Spectrum of neurological syndromes associated with glutamic acid decarboxylase antibodies: diagnostic clues for this association (2008), Brain, 131, 2553-2563.
Organisms: Homo sapiens
Natural substrates and products: L-glutamate -> 4-aminobutanoate + CO2; high levels of autoantibodies to glutamic acid decarboxylase are associated with the stiff-person syndrome and type 1 diabetes mellitus and other pathologies, immunological analysis and phenotypes, overview
Source tissue: brain
Names used: GAD; Glutamic acid decarboxylase

Rahmati, K.; Lernmark, A.; Becker, C.; Foltyn-Zadura, A.; Larsson, K.; Ivarsson, S.A.; Toern, C. A comparison of serum and EDTA plasma in the measurement of glutamic acid decarboxylase autoantibodies (GADA) and autoantibodies to islet antigen-2 (IA-2A) using the RSR radioimmunoassay (RIA) and enzyme linked immunosorbent assay (ELISA) kits (2008), Clin. Lab., 54, 227-235.
Organisms: Homo sapiens
Application: diagnostics (the enzyme is useful in diagnostics of type I diabetes mellitus, detection of autoantibodies by RSR-ELISA with Ca2+-free plasma samples, method development, overview)

Markakis, I.; Alexiou, E.; Xifaras, M.; Gekas, G.; Rombos, A. Opsoclonus-myoclonus-ataxia syndrome with autoantibodies to glutamic acid decarboxylase (2008), Clin. Neurol. Neurosurg., 110, 619-621.
Organisms: Homo sapiens
Natural substrates and products: enhanced anti-GAD antibodies are associated with several neurological diseases, possibly also the indiopathic Opsoclonus-myoclonus-ataxia syndrome, OMS. The anti-GAD antibodies might act via impairing GABAergic transmission in specific brainstem and cerebellar circuits, overview
Names used: GAD; Glutamic acid decarboxylase

Toern, C.; Mueller, P.W.; Schlosser, M.; Bonifacio, E.; Bingley, P.J.; Bingley, P.J. Diabetes antibody standardization program: evaluation of assays for autoantibodies to glutamic acid decarboxylase and islet antigen-2 (2008), Diabetologia, 51, 846-852.
Organisms: Homo sapiens
Inhibitors (-): enzyme inhibition by glutamic acid decarboxylase autoantibodies, overview
Localisation: extracellular; soluble
Source tissue: serum
Application: analysis (the diabetes autoantibody standardization program, DASP, aims to improve and standardize measurement of autoantibodies, e.g. glutamic acid decarboxylase autoantibodies and islet antigen-2, against associated with type 1 diabetes, overview)
Names used: Glutamic acid decarboxylase

Schlosser, M.; Walschus, U.; Kloeting, I.; Walther, R. Determination of glutamic acid decarboxylase (GAD65) in pancreatic islets and its in vitro and in vivo degradation kinetics in serum using a highly sensitive enzyme immunoassay (2008), Dis. Markers, 24, 191-198.
Organisms: Homo sapiens, Mus musculus, Sus scrofa, Rattus norvegicus, Rattus norvegicus LEW-1A
Protein: and strain BB/OK [Rattus norvegicus, Rattus norvegicus LEW-1A]
Localisation: extracellular [Homo sapiens]
Source tissue: blood plasma [Homo sapiens]; pancreatic islet [Mus musculus, Homo sapiens, Rattus norvegicus, Sus scrofa]; serum (enzyme degradation kinetics) [Mus musculus, Homo sapiens, Rattus norvegicus, Sus scrofa]
Variants: the recombinant human enzyme injected into LEW.1A rats shows a half-life of 2.77 h [Rattus norvegicus]
Thermal stability: 37 °C (half-life of the recombinant enzyme is 1.27-2.35 h, unaffected by autoantibodies against the enzyme) [Homo sapiens, Sus scrofa]
Stability: the recombinant human enzyme injected into LEW.1A rats shows a half-life of 2.77 h [Homo sapiens]
Names used: GAD65 [Mus musculus, Homo sapiens, Rattus norvegicus, Sus scrofa]; Glutamic acid decarboxylase [Mus musculus, Homo sapiens, Rattus norvegicus, Sus scrofa]

Kuo, P.H.; Kalsi, G.; Prescott, C.A.; Hodgkinson, C.A.; Goldman, D.; Alexander, J.; van den Oord, E.J.; Chen, X.; Sullivan, P.F.; Patterson, D.G.; Walsh, D.; Kendler, K.S.; Riley, B.P. Associations of glutamate decarboxylase genes with initial sensitivity and age-at-onset of alcohol dependence in the irish affected Sib pair study of alcohol dependence (2008), Drug Alcohol Depend., 101, 80-87.
Organisms: Homo sapiens
Protein: alcohol dependent and non-alcohol dependent individuals of Irish origin, male and female
Natural substrates and products: association of the two GAD isoforms in Irish individuals with Alzheimer's disease and relevant alcohol-related traits in the irish affected Sib pair study of alcohol dependence, overview. Significant association of GAD1 with initial sensitivity and age at onset of Alzheimer's disease
Cloning: genotyping and expression analysis of isozyme GAD1 and GAD2 genes in individuals from Ireland and North Ireland, detailed overview
Names used: GAD; GAD1; GAD2

Yoshihara, A.; Isozaki, O.; Okubo, Y.; Takano, K. Anti-glutamic acid decarboxylase antibody in Graves' disease is a possible indicator for the unlikelihood of going into remission with antithyroid agents (2009), Endocr. J., 56, 269-274.
Organisms: Homo sapiens
Protein: two isozymes Gad65 and GAd67, male and female Graves' disease patients
Natural substrates and products: L-glutamate -> 4-aminobutanoate + CO2 (the isozymes are involved in autoimmune response and diseases, such as diabetes mellitus and Graves' disease, overview. Correlations between anti-GAD autoantibodies and diseases, overview)
Substrates and products: L-glutamate -> 4-aminobutanoate + CO2
Source tissue: brain; pancreatic beta cell (isozyme GAD65)
Application: diagnostics (GAD65 is a predictive marker for the insulin depletion in diabetes mellitus)
Names used: GAD; Glutamic acid decarboxylase

Monnerie, H.; Le Roux, P.D. Glutamate alteration of glutamic acid decarboxylase (GAD) in GABAergic neurons: the role of cysteine proteases (2008), Exp. Neurol., 213, 145-153.
Organisms: Mus musculus, Mus musculus BALB/c
Protein: Balb/c mice [Mus musculus, Mus musculus BALB/c]
Natural substrates and products: L-glutamate -> 4-aminobutanoate + CO2 [Mus musculus, Mus musculus BALB/c]; cortical GABAergic neurons, surviving pathological insult such as ischemia or brain trauma, exposed to glutamate in vitro, display an NMDA receptor-mediated alteration in the levels of the GABA synthesizing enzyme glutamic acid decarboxylase, isozymes GAD65 and 67, mechanism of glutamate excitotoxicity, overview [Mus musculus, Mus musculus BALB/c]
Metals and ions: removing extracellular calcium prevents the NMDAR-mediated decrease in GAD protein levels, whereas inhibiting calcium entry through voltage-gated calcium channels has no effect [Mus musculus]
Inhibitors (-): glutamate reduces the expression of isozymes GAD65 and GAD67, glutamate's suppressing effect on GAD protein isoforms is significantly attenuated by preincubation with the cysteine protease inhibitor N-acetyl-L-leucyl-L-leucyl-L-norleucinal via blockade of calpain and cathepsin protease activities, overview [Mus musculus]
Source tissue: brain [Mus musculus]; cerebral cortex [Mus musculus]
Names used: GAD [Mus musculus]; Glutamic acid decarboxylase [Mus musculus]

Davies, H.; Mannan, S.; Brophy, S.; Williams, R. Routine glutamic acid decarboxylase autoantibody (GADA) testing: patients perspective (2008), Fam. Pract., 25, 176-180.
Organisms: Homo sapiens
Natural substrates and products: L-glutamate -> 4-aminobutanoate + CO2; latent autoimmune diabetes in adults, LADA, is a form of type 1 diabetes which is associated with autoimmuno response to the glutamate decarboxylase
Application: diagnostics (GAD-involving latent autoimmune type 1 diabetes can be distinguished from type 2 diabetes by detection of anti-GAD antibodies, oerview)
Names used: GAD; Glutamic acid decarboxylase

Gos, T.; Guenther, K.; Bielau, H.; Dobrowolny, H.; Mawrin, C.; Truebner, K.; Brisch, R.; Steiner, J.; Bernstein, H.G.; Jankowski, Z.; Bogerts, B. Suicide and depression in the quantitative analysis of glutamic acid decarboxylase-immunoreactive neuropil (2009), J. Affect. Disord., 113, 45-55.
Organisms: Homo sapiens
Protein: isozymes GAD65 and GAD67
Natural substrates and products: L-glutamate -> 4-aminobutanoate + CO2 (GAD is the key enzyme of GABA synthesis, alterations of GABAergic neurotransmission are assumed to play a crucial role in the pathophysiology of mood disorders, overview. Increased relative density of GAD-immunoreactive neuropil, suggests the diathesis of GABAergic system specific for depressed suicidal patients)
Substrates and products: L-glutamate -> 4-aminobutanoate + CO2
Source tissue: brain; entorhinal cortex; hippocampus; laterodorsal thalamic nucleus; medial dorsal nucleus of thalamus; quantitative immunohistochemic analysis GAD-immunoreactive neuropils of GAD65 and GAD67 isozymes in brains of depressed and healthy individuals, overview; prefrontal cortex (orbitofrontal, anterior cingulate, and dorsolateral)
Names used: GAD; Glutamic acid decarboxylase

Skorstad, G.; Hestvik, A.L.; Vartdal, F.; Holmoy, T. Cerebrospinal fluid T cell responses against glutamic acid decarboxylase 65 in patients with stiff person syndrome (2008), J. Autoimmun., 32, 24-32.
Organisms: Homo sapiens
Natural substrates and products: isozyme GAD 65 in the stiff person syndrome causes GAD65-specific T cells accumulation in the central nervous system driving the intrathecal GAD65 IgG production, T cells from the cerebrospinal fluid, mechanism, overview. GAD65-specific T cells and clonally expanded GAD65-specific B cells coexist intrathecally, where they may collaborate in the synthesis of GAD65 IgG
Subunits: mapping of T cell epitopes on GAD65, overview
Cloning: recombinant expression of isozyme GAD65 using the Spodoptera frugiperda transfection method
Names used: GAD65; Glutamic acid decarboxylase

Luo, Y.; Lathia, J.; Mughal, M.; Mattson, M.P. SDF1alpha/CXCR4 signaling, via ERKs and the transcription factor Egr1, induces expression of a 67-kDa form of glutamic acid decarboxylase in embryonic hippocampal neurons (2008), J. Biol. Chem., 283, 24789-24800.
Organisms: Rattus norvegicus
Protein: isozymes GAD67 and GAD65, encoded by different genes
Natural substrates and products: L-glutamate -> 4-aminobutanoate + CO2; SDF1alpha/CXCR4/G protein/ERK signaling induces the expression of the GAD67 system via Egr1 activation, a mechanism that may promote the maturation of GABAergic neurons during development
Activators (+): stromal cell-derived factor alpha, SDF1alpha, rapidly induces the expression of the early growth response gene Egr1, a transcription factor involved in activity-dependent neuronal responses, in a concentration-dependent manner, which increases the expression of GAD67 at both the mRNA and protein levels, and increases the amount and neurite localization of gamma-aminobutyric acid, GABA, in neurons already expressing GABA. SDF1alpha-induced Egr1/GAD67 expression is mediated by the G protein-coupled CXCR4 receptor and activation of the ERK pathway, overview
Source tissue: brain (fetal brain: GAD67, adult brain: GAD67 and GAD65); embryo (glutamic acid decarboxylase in E18 embryonic hippocampal neurons); hippocampus (glutamic acid decarboxylase in E18 embryonic hippocampal neurons); neuron (glutamic acid decarboxylase in E18 embryonic hippocampal neurons)
Variants: construction of a C-terminal 44-kDa truncated GAD, i.e. GAD44. GAD25 corresponds to the putative regulatory domain of the full-length protein, GAD44 contains the cofactor-binding site and enzymatic activity for synthesis of gamma-butyric acid
Cloning: GAD65 and GAD67 expression analysis in embryo and adult hippocampi
Names used: GAD65; GAD67; Glutamic acid decarboxylase

Yang, S.; Lin, Q.; Lu, Z.; Lu, F.; Bie, X.; Zou, X.; Sun, L. Characterization of a novel glutamate decarboxylase from Streptococcus salivarius ssp. thermophilus Y2 (2008), J. Chem. Technol. Biotechnol., 83, 855-861.
Organisms: Streptococcus thermophilus
Protein: gadB (Q0GE18) (ssp. thermophilus Y2, gene gadB)
Natural substrates and products: L-glutamate => 4-aminobutanoate + CO2
Substrates and products: L-glutamate => 4-aminobutanoate + CO2 (irreversible alpha-decarboxylation of L-glutamate, the enzyme is highly specific for L-glutamate, no activity with D-glutamate and 23 other amino acids, overview)
Metals and ions: BaCl2 (activates by 22% at 5 mM); MgCl2 and NaCl have no effect on enzyme activity
Inhibitors (-): AgNO3 (complete inhibition at 5mM); CoCl2 (62% inhibition at 5mM); CuSO4 (93% inhibition at 5mM); FeSO4 (92% inhibition at 5mM); MnSO4 (88% inhibition at 5mM); poor inhibition by LiCl, CaCl2, and KCl. MgCl2 and NaCl have no effect on enzyme activity; Na2SO4 (10% inhibition at 5mM); ZnSO4 (80.4% inhibition at 5mM)
KM: 2.3 mM for L-glutamate (pH 4.0, 40°C)
Specific activity: 103.5 µmol/min/mg (purified enzyme)
Subunits: dimer (2 * 46900, SDS-PAGE)
Molecular weight: 46900 Da (2 * 46900, SDS-PAGE); 103600 Da (gel filtration)
pH optimum: 4
pH range: 3.5-5.2 (pH 3.5: about 40% of maximal activity, pH 4.5: about 65% of maximal activity, pH 5.0: about 50% of maximal activity pH 5.2: about 40% of maximal activity)
Temperature optimum: 55 °C
Temperature range: 40-80 °C (about 40% of maximal activity at 40°C and 80°C)
pH stability: 3.5 (purified enzyme, loss of about 35% activity at 40°C after 5 h); 4 (purified enzyme, 40°C, loss of 3% activity after 1 h, and of 10% activity after 5 h); 4 (purified enzyme, maximally stable at pH 4.0); 5.5 (purified enzyme, loss of about 40% activity at 40°C after 5 h)
Thermal stability: 40 °C (purified enzyme, pH 4.0, loss of 10% activity after 5 h, stable below); 50 °C (purified enzyme, pH 4.0, loss of 3% activity after 1 h); 60 °C (purified enzyme, pH 4.0, loss of about 15% activity after 5 h); 80 °C (purified enzyme, pH 4.0, loss of about 50% activity after 5 h)
Cloning: gene gadB, DNA and amino acid sequence determination and analysis
Purification: native enzyme 22fold to homogeneity by ammonium sulfate fractionation, precipitation in N-methylpiperazine, anion exchange and hydrophobic interaction chromatography, and gel filtration
Names used: GAD

Ledet, D.S.; Handgretinger, R.; Bertorini, T.E.; Hale, G.A.; Ribeiro, R.C.; Khan, R.B. Leucoencephalopathy, transverse myelopathy, and peripheral neuropathy in association with glutamic acid decarboxylase-65 (GAD) antibodies in children with cancer (2008), J. Child Neurol., 23, 1357-1362.
Organisms: Homo sapiens
Natural substrates and products: leucoencephalopathy, transverse myelopathy, and peripheral neuropathy in children with cancer are associated with anti-GAD autoantibodies, overview
Names used: GAD; glutamic acid decarboxylase-65

Steed, J.; Gilliam, L.K.; Harris, R.A.; Lernmark, A.; Hampe, C.S. Antigen presentation of detergent-free glutamate decarboxylase (GAD65) is affected by human serum albumin as carrier protein (2008), J. Immunol. Methods, 334, 114-121.
Organisms: Homo sapiens
Protein: smaller isoform of glutamate decarboxylase, GAD65
Natural substrates and products: the smaller isoform of glutamate decarboxylase, GAD65, is a major autoantigen in type 1 diabetes, antigen presentation of detergent-free glutamate decarboxylase (GAD65) is affected by human serum albumin as carrier protein, immunoresponse analysis, overview
Cloning: expression of GAD65
Names used: GAD65; glutamate decarboxylase

Buttenschoen, H.N.; Lauritsen, M.B.; Daoud, A.E.; Hollegaard, M.; Jorgensen, M.; Tvedegaard, K.; Hougaard, D.; Boerglum, A.; Thorsen, P.; Mors, O. A population-based association study of glutamate decarboxylase 1 as a candidate gene for autism (2009), J. Neural Transm., 116, 381-388.
Organisms: Homo sapiens
Protein: gene GAD1 encodes the isozyme GAD67
Natural substrates and products: L-glutamate -> 4-aminobutanoate + CO2; GAD1 might be the susceptibility gene or another one being the susceptibility gene for autism, located on chromosome 2q31
Source tissue: brain
Variants: detection of a naturally occuring mutant with nine single nucleotide polymorphisms spanning the promoter region of the GAD1 gene to the 3'-UTR
Cloning: gene GAD1, genomic organization, the gene located within chromosome 2q31 encodes the isozyme GAD67
Names used: GAD67; glutamate decarboxylase 1

Mata, S.; Muscas, G.C.; Naldi, I.; Rosati, E.; Paladini, S.; Cruciatti, B.; Bisulli, F.; Paganini, M.; Mazzi, G.; Sorbi, S.; Tinuper, P. Non-paraneoplastic limbic encephalitis associated with anti-glutamic acid decarboxylase antibodies (2008), J. Neuroimmunol., 199, 155-159.
Organisms: Homo sapiens
Natural substrates and products: high titers, and sustained intrathecal synthesis, of antibodies directed against neuronal glutamic acid decarboxylase, GAD, in paraneoplastic as well as non-paraneoplastic limbic encephalitis, phenotype, overview
Source tissue: brain; neuron
Names used: GAD; Glutamic acid decarboxylase

Ishida, K.; Mitoma, H.; Mizusawa, H. Reversibility of cerebellar GABAergic synapse impairment induced by anti-glutamic acid decarboxylase autoantibodies (2008), J. Neurol. Sci., 271, 186-190.
Organisms: Homo sapiens
Natural substrates and products: L-glutamate -> 4-aminobutanoate + CO2
Source tissue: brain; cerebellum (cerebrospinal fluid elicits physiopathological effects on cerebellar GABA synapses in vitro, cerebrospinal fluid IgG-induced depressive effects are abolished by absorption of GAD-antibodies using recombinant GAD. Furthermore, forskolin, an activator of cAMP, recovers the cerebrospinal fluid IgG-induced reduction of GABA release)
Names used: GAD; Glutamic acid decarboxylase

Hill, L.E.; Droste, S.K.; Nutt, D.J.; Linthorst, A.C.; Reul, J.M. Voluntary exercise alters GABAA receptor subunit and glutamic acid decarboxylase-67 gene expression in the rat forebrain (2010), J. Psychopharmacol. (Oxford), 24, 745-756.
Organisms: Rattus norvegicus
Protein: male sprague-dawley rats
Natural substrates and products: regular performance of exercise results in extensive changes in the forebrain GABAergic system that may be implicated in the changes in stress sensitivity and emotionality observed in exercising subjects, overview
Source tissue: forebrain; GAD67 tissue expression pattern in exercised and nonexercised rats, overview; nucleus accumbens; prelimbic cortex
Cloning: tissue expression pattern of GAD67, overview
Names used: GAD67; glutamic acid decarboxylase-67

Hwang, I.K.; Yoo, K.Y.; Li, H.; Park, O.K.; Lee, C.H.; Choi, J.H.; Kwon, D.Y.; Won, M.H. Transient increases of glutamic acid decarboxylase 67 immunoreactivity and its protein levels in the somatosensory cortex after transient cerebral ischemia in gerbils (2008), J. Vet. Med. Sci., 70, 1005-1010.
Organisms: Meriones unguiculatus
Natural substrates and products: L-glutamate -> 4-aminobutanoate + CO2; susceptibility of GABAergic neurons or GAD transcript regulation within the context of ischemic injury to neocerebral cortex, overview
Cofactors: pyridoxal 5'-phosphate (absolutely required)
Activators (+): AD67 immunoreactivity in the hippocampal CA1 region is significantly increased 24 h after ischemia/reperfusion
Localisation: cytoplasm (restricted to)
Source tissue: brain (somatosensory cortex); hippocampus; neuron
Names used: GAD67; glutamic acid decarboxylase 67

Arata, S.; Hashizume, C.; Kikusui, T.; Takeuchi, Y.; Mori, Y. Sequences of canine glutamate decarboxylase (GAD) 1 and GAD2 genes, and variation of their genetic polymorphisms among five dog breeds (2008), J. Vet. Med. Sci., 70, 1107-1110.
Organisms: Canis lupus familiaris
Protein: GAD2 (Q4PRC2) (gene GAD1; GAD2 (Q4PRC2): GAD2; gene GAD2)
Natural substrates and products: L-glutamate -> 4-aminobutanoate + CO2
Source tissue: brain
Variants: determination of single nucleotide polymorphism T1095C in gene GAD2, genotype and allele frequency, overview; determination of single nucleotide polymorphisms in gene GAD1, i.e. A1005G and A399C, genotypes and allele frequencies, overview
Cloning: gene GAD1, DNA and amino acid sequence determination and analysis, genotyping; gene GAD2, DNA and amino acid sequence determination and analysis, genotyping
Names used: GAD; GAD1; GAD2; Glutamic acid decarboxylase

Bergado-Acosta, J.R.; Sangha, S.; Narayanan, R.T.; Obata, K.; Pape, H.C.; Stork, O. Critical role of the 65-kDa isoform of glutamic acid decarboxylase in consolidation and generalization of Pavlovian fear memory (2008), Learn. Mem., 15, 163-171.
Organisms: Mus musculus
Protein: male C57BI/6 mice, genes GAD65 and GAD67 encoding the 65-kDa and the 67-kDa isozymes of glutamic acid decarboxylase
Natural substrates and products: L-glutamate -> 4-aminobutanoate + CO2 (GAD65-mediated GABA synthesis is critical for the consolidation of stimulus-specific fear memory. This function appears to involve a modulation of neural activity patterns in the amygdalo-hippocampal pathway as indicated by a reduction in theta frequency synchronization between the amygdala and hippocampus of Gad65-/- mice during the expression of generalized fear memory)
Substrates and products: L-glutamate -> 4-aminobutanoate + CO2
Source tissue: amygdala; brain; hippocampus (dorsal); neuron
Variants: targeted ablation of the GAD65 gene in Gad65-/- mice results in a pronounced context-independent, intramodal generalization of auditory fear memory during long-term/24 h or 14 d but not short-term/30 min memory retrieval, phenotype analysis, overview
Cloning: genes GAd65 and GAD67, expression analysis in brain tissues
Names used: GAD65; GAD67; Glutamic acid decarboxylase

Liu, H.; Wang, Z.; Li, S.; Zhang, Y.; Yan, Y.C.; Li, Y.P. Utilization of an intron located polyadenlyation site resulted in four novel glutamate decarboxylase transcripts (2008), Mol. Biol. Rep., 36, 1469-1474.
Organisms: Rattus norvegicus
Natural substrates and products: L-glutamate -> 4-aminobutanoate + CO2 (glutamate decarboxylase is the rate-limiting enzyme in the synthesis of gamma-aminobutyric acid, the most important inhibitory neurotransmitter in central nervous system)
Substrates and products: L-glutamate -> 4-aminobutanoate + CO2
Cofactors: pyridoxal 5'-phosphate
Source tissue: brain; epididymis (initial segment); heart; kidney; liver; lung; ovary; pancreas; skeletal muscle; spleen; testis; uterus
Cloning: gene GAD67, cloning of four GAD67 transcripts, GAD67-C1, -C2, -C3, and -C4, produced by alternative splicing and polyadenlyation and translating a GAD protein with truncated pyridoxal 5'-phosphate binding domain, which leads to a lack of glutamate decarboxylase activity, expression in HEK-293 cells
Names used: GAD